E3 SUMO-protein ligase PIAS4
KEGG ortholog K16065
Symbol: PIAS4
EC: 2.3.2.27

[Pathways]
* Homologous recombination (map03440)
* NF-kappa B signaling pathway (map04064)
* Ubiquitin mediated proteolysis (map04120)
* JAK-STAT signaling pathway (map04630)
* Fluid shear stress and atherosclerosis (map05418)

[Functional classification]
* KEGG Orthology (KO) > Brite Hierarchies > Protein families: genetic information processing > Ubiquitin system
* Enzymes > 2. Transferases > 2.3  Acyltransferases > 2.3.2  Aminoacyltransferases > 2.3.2.27  RING-type E3 ubiquitin transferase
* Ubiquitin system > Ubiquitin ligases (E3) > UBL E3 ligases

[Genes in model organisms]
* Homo sapiens (human): PIAS4
* Mus musculus (house mouse): Pias4
* Rattus norvegicus (rat): Pias4
* Danio rerio (zebrafish): pias4b, pias4a

[Cross-references]
* GO: 0019789 0061665

[References]
* Rytinki MM et al. PIAS proteins: pleiotropic interactors associated with SUMO. Cell Mol Life Sci 66:3029-41 (2009) doi:10.1007/s00018-009-0061-z
* Subramanian L et al. A synergy control motif within the attenuator domain of CCAAT/enhancer-binding protein alpha inhibits transcriptional synergy through its PIASy-enhanced modification by SUMO-1 or SUMO-3. J Biol Chem 278:9134-41 (2003) doi:10.1074/jbc.M210440200
